coumarin biosynthesis (via 2-coumarate)

Organism: Arabidopsis thaliana
Source: AraCyc 15.0

Reactions in order:
1. H+ + trans-cinnamate + oxygen + NADPH => H2O + NADP+ + 2-coumarate (EC 1.14.13.14; TRANS-CINNAMATE-2-MONOOXYGENASE-RXN)
   no enzyme is linked to this step in the database
2. UDP-α-D-glucose + 2-coumarate => H+ + trans-β-D-glucosyl-2-hydroxycinnamate + UDP (EC 2.4.1.114; 2.4.1.114-RXN)
   no enzyme is linked to this step in the database
3. trans-β-D-glucosyl-2-hydroxycinnamate => cis-coumarinic acid-β-D-glucoside (EC 5.2.1; RXN-8035)
   no enzyme is linked to this step in the database
4. cis-coumarinic acid-β-D-glucoside + H2O => coumarinate + D-glucopyranose (EC 3.2.1.21; RXN-8036)
   enzyme: β-glucosidase, encoded by AT1G61820.1; evidence: computational, experimental, PMID 16814332
5. H+ + coumarinate => coumarin + H2O (RXN-8037; spontaneous)

Genes (1): BGLU46

Identifier: PWY-5176
Pathway class: Coumarin Biosynthesis
Linked pathways: trans-cinnamate -> phenylpropanoid biosynthesis, initial reactions
Evidence: experimental
References: PMID 15579073, 16472213, 15579072, 4153528, 13917373, 16661155, 14458750, 13753452, 5921806, 16656000, 5836500, 16662108, 13673026

Summary:
ARACYC

The presence of this pathway in Arabidopsis has been inferred based on the observation of o- and p-coumarate in Arabidopsis metabolite profilies (Sumner, personal communication).

METACYC

General background: A widespread group of phenolics in plants termed coumarins constitute lactones of phenylpropanoids with a 2H-benzopyran-2-one nucleus. At least 1000 natural occurring coumarins, among them about 300 simple coumarins have been found in many families of higher plants with an especially high number of structural variations encountered in the Apiaceae. The biosynthesis of the simplest member described in this pathway, i.e. coumarin represents both the specific compound and serves as an eponym of the entire compound class. 

Coumarin belongs to the most common coumarins in plants. The numerous pharmacological and physiological effects of coumarin and its more complex derivatives such as the furanocoumarins and prenylated coumarins have drawn significant interest of researchers across different scientific areas. Coumarins are known to exhibit anti-inflammatory as well as antioxidant activities and often serve as model compounds for synthetic drugs [PMID 15579073] [PMID 16472213]. Moreover, extensive research into their pharmacological and therapeutic properties for many years has resulted in the acknowledgment of their therapeutic role in the treatment of cancer [PMID 15579072].

About the pathway: In contrast to most of the coumarins, which are biosynthesized through 4-coumaric acid and umbelliferone, the formation of coumarin occurs via 2-coumaric acid [PMID 4153528]. In general phenylalanine and trans-cinnamic acid are considered the precursor for the coumarin biosynthesis but Stoker [PMID 13917373] also reported the formation of coumarin from cis-cinnamic acid. Although free coumarin is found in small amounts in plants their β-glucoside(s) is the predominant accumulating compound. The corresponding glucosyltransferase has been partially purified from and characterized in Melilotus alba [PMID 16661155]. Interestingly, the formed trans-2-coumarate β-D-glucoside was not accepted as substrate for the subsequent β-glucosidase reaction. The enzyme only catalyzed the cis-isomer, i.e. coumarinic acid β-D-glucoside (also referred to as bound coumarin - [PMID 14458750]) forming coumarinate [PMID 13753452]. 

The way the isomerization occurs is not entirely resolved. While there is strong evidence that the trans-cis isomerization occurs spontaneously by means of UV-light [PMID 5921806] [PMID 16656000] the existence of a light-induced isomerase enzyme system has not been ruled out. Stoker [PMID 5836500] presented evidence for the involvement of an isomerase system in this process and found that plants kept in daylight or in the dark did not significantly differ with regard to the amount of coumarin. The last step of the pathway is the spontaneous lactonization of coumarinate forming coumarin. 

The typical 'hay' smell of coumarin is only found when plants are wounded. It has been established that the glucosylated coumarins accumulate in the vacuole while the β-glucosidase is located to the extraplasmatic space [PMID 16662108]. Hence, the physical contact of the enzyme and its substrate (coumarin glucosides) only occurs after the breakup of the cell and its organelles. Coumarin itself is not a dead end product but is rather readily further metabolized [PMID 13673026].
